A drug

[Properties]
- Formula: C9H13N2O5P
- Exact mass: 260.0562
- Mol weight: 260.18

[Efficacy]
- Pain relief (neuropathic), NMDA receptor antagonist

[Pathways of the targets]
- Neuroactive ligand-receptor interaction (hsa04080)
- Glutamatergic synapse (hsa04724)

[Class]
- Neuropsychiatric agent
- DG01498  NMDA receptor antagonist

This drug is Perzinfotel (USAN/INN).
KEGG drug D05447

[Classification]
- Drug groups > Neuropsychiatric agent > DG01498  NMDA receptor antagonist
- Target-based classification of drugs > Ion channels > Ligand-gated ion channels > Glutamate (ionotropic), NMDA > GRIN (NMDAR)

[Comment]
- Treatment of neuropathic pain

[Cross-references]
- CAS: 144912-63-0
- PubChem: 47207116
- LigandBox: D05447
- NIKKAJI: J915.102H
